Pathway: diglucosyl-diacylglycerol biosynthesis
Organism: Staphylococcus aureus (strain USA300 / TCH1516)

Class: Glycolipid metabolism

Member: Processive diacylglycerol beta-glucosyltransferase, gene ugtP (USA300HOU_0975), UniProt A8Z0C1, EC 2.4.1.315
  a 1,2-diacyl-3-O-(beta-D-glucopyranosyl)-sn-glycerol + UDP-alpha-D-glucose = a 1,2-diacyl-3-O-(beta-D-Glc-(1->6)-beta-D-Glc)-sn-glycerol + UDP + H(+) [RHEA:39031]
  a 1,2-diacyl-sn-glycerol + UDP-alpha-D-glucose = a 1,2-diacyl-3-O-(beta-D-glucopyranosyl)-sn-glycerol + UDP + H(+) [RHEA:17285]
  Location: Cell membrane
  Function: Processive glucosyltransferase involved in the biosynthesis of both the bilayer- and non-bilayer-forming membrane glucolipids. Is able to successively transfer two glucosyl residues to diacylglycerol (DAG), thereby catalyzing the formation of beta-monoglucosyl-DAG (3-O-(beta-D-glucopyranosyl)-1,2-diacyl-sn-glycerol) and beta-diglucosyl-DAG (3-O-(beta-D-glucopyranosyl-beta-(1->6)-D-glucopyranosyl)-1,2-diacyl-sn-glycerol). Beta-diglucosyl-DAG is the predominant glycolipid found in Bacillales and is also used as a membrane anchor for lipoteichoic acid (LTA).
  Evidence for the pathway: by sequence model
